Regulated entity: hsa-miR-200b-5p
Type: microRNA
Organism: Homo sapiens
Identifier: URS000012A1DD_9606

Curated causal relations that act on it:
- diallyl disulfide (chemical) increases the expression of hsa-miR-200b-5p (microRNA) by post transcriptional regulation.
  Evidence (PMID 23851184; Homo sapiens, MGC-803 cell): The results indicated that DADS can suppress gastric cell proliferation and induce apoptosis through up-regulation of miR-22 and miR-200b expression.
- CCL5 (C-C motif chemokine 5) represses the expression of hsa-miR-200b-5p (microRNA) by post transcriptional regulation (indirect).
  Evidence (PMID 25301739; Homo sapiens, JJ012 cell): CCL5 enhances VEGF-dependent angiogenesis in human chondrosarcoma cells by down-regulating miR-200b through PI3K/Akt signaling pathway.